mitotic spindle pole body insertion into the nuclear envelope (GO:0140480)
GO-CAM causal activity model. Organism: Schizosaccharomyces pombe.
MAKE THIS SAD1 SAD1 RING

Activities:
1. spindle pole body-nuclear membrane anchor activity, enabled by sad1 [PMID 28619713]
   occurs in: mitotic spindle pole body [PMID 16823372, PMID 7744953, PMID 9802907]
   part of: mitotic spindle pole body insertion into the nuclear envelope [PMID 28619713]
   is causally upstream of, positive effect (+) step 5 (plo1 protein serine/threonine kinase activity) [PMID 34133218]; step 6 (kms2 spindle pole body-nuclear membrane anchor activity) [PMID 34133218]

2. activity of brr6 [GO_REF:0000015]
   occurs in: mitotic spindle pole body [PMID 22042620]
   part of: mitotic spindle pole body insertion into the nuclear envelope [PMID 22042620]
   is causally upstream of, positive effect (+) step 3 (tts1 membrane bending activity) [GO_REF:0000015]

3. membrane bending activity, enabled by tts1 [PMID 20434336]
   occurs in: nuclear envelope [PMID 20434336]
   part of: mitotic spindle pole body insertion into the nuclear envelope [PMID 25103238]
   is causally upstream of, positive effect (+) step 8 (cut11 spindle pole body-nuclear membrane anchor activity) [PMID 20434336]

4. spindle pole body anchor activity, enabled by pcp1 [PMID 19942852]
   occurs in: central plaque of mitotic spindle pole body [PMID 28619713]
   part of: mitotic spindle pole body insertion into the nuclear envelope [PMID 19942852]
   is constitutively upstream of step 5 (plo1 protein serine/threonine kinase activity) [PMID 19942852]

5. protein serine/threonine kinase activity, enabled by plo1 [GO_REF:0000033]
   occurs in: mitotic spindle pole body [PMID 10436027, PMID 12615979, PMID 16823372, PMID 21965528, PMID 9852154]
   part of: mitotic spindle pole body insertion into the nuclear envelope
   is causally upstream of, positive effect (+) step 7 (cut12 signaling adaptor activity) [PMID 34133218]; step 6 (kms2 spindle pole body-nuclear membrane anchor activity) [GO_REF:0000033]

6. spindle pole body-nuclear membrane anchor activity, enabled by kms2 [PMID 28619713]
   occurs in: half bridge of mitotic spindle pole body [PMID 28619713]
   part of: mitotic spindle pole body insertion into the nuclear envelope [PMID 28619713]
   is causally upstream of, positive effect (+) step 8 (cut11 spindle pole body-nuclear membrane anchor activity) [PMID 34133218]

7. signaling adaptor activity, enabled by cut12 [PMID 23333317]
   occurs in: mitotic spindle pole body [PMID 16823372]
   part of: mitotic spindle pole body insertion into the nuclear envelope [PMID 19487457]
   is causally upstream of, positive effect (+) step 8 (cut11 spindle pole body-nuclear membrane anchor activity) [PMID 23333317]

8. spindle pole body-nuclear membrane anchor activity, enabled by cut11 [GO_REF:0000033, PMID 9763447]
   occurs in: mitotic spindle pole body [PMID 24963130]
   part of: mitotic spindle pole body insertion into the nuclear envelope [PMID 19487457]

Gene products: brr6, cut11, cut12, kms2, pcp1, plo1, sad1, tts1